Candidate Homo sapiens genes, from OCR of the figure and alias matching: DLL4, NOTCH1, SELENBP1, HES1

Caption: Figure
Paper: Selenium binding protein 1 inhibits tumor angiogenesis in colorectal cancers by blocking the Delta-like ligand 4/Notch1 signaling pathway. Xiaotian Zhang, et al. Transl Oncol. 2022 Apr;18:101365. PMC8850798, F8
Pathway figure: Selenium binding protein 1 inhibits tumor angiogenesis in colorectal cancers by blocking the Delta-like ligand 4/Notch1 signaling pathway
